STEAP4 (Homo sapiens): relations recorded in Comparative Toxicogenomics Database
Gene-to-gene relations here were derived automatically, often by joining two papers through a shared chemical. They need not mean that one gene acts on the other.

STEAP4 has its expression controlled by AR [PMID 25320179]; TGFB1 [PMID 30165855].
STEAP4 is affected by 17beta-estradiol [PMID 17404688, 20660070, 21185374, 30165855]; 17beta-hydroxy-17-methylestra-4,9,11-trien-3-one [PMID 25320179]; 17beta-hydroxy-5alpha-androstan-3-one [PMID 29581250]; 2,2',5,5'-tetrachlorobiphenyl [PMID 36804509]; 2,3,7,8-tetrachlorodibenzodioxine [PMID 19770486, 27913140]; Arsenic [PMID 32525701]; CGP 52608 [PMID 28238834]; Licochalcone B [PMID 33647349]; N,N,N',N'-tetrakis(2-pyridylmethyl)ethylenediamine [PMID 12756304]; S-(1,2-dichlorovinyl)-L-cysteine [PMID 35811015]; aflatoxin B1 [PMID 27153756]; all-trans-retinoic acid [PMID 23830798]; benzo[a]pyrene [PMID 27901495, 32717239]; benzo[a]pyrene diol epoxide I [PMID 19150397]; cadmium dichloride [PMID 25993096, 26472689]; calcitriol [PMID 21592394]; crocidolite asbestos [PMID 23917077, 24160326]; diallyl disulfide [PMID 36758788]; glycidyl methacrylate [PMID 36641056]; lipopolysaccharide [PMID 17321000, 27339419, 35811015]; nickel atom [PMID 12540486, 23195993, 24768652, 25583101]; progesterone [PMID 17404688, 20660070]; silicon dioxide [PMID 23221170, 25351596, 29341224]; sulforaphane [PMID 31838189]; testosterone [PMID 21592394].
STEAP4 is affected by troglitazone [PMID 21515302, 28934090]; zinc sulfate [PMID 12756304].
STEAP4 is in a complex with RORA.